2,5-Dihydroxypyridine (cpd00778) in ModelSEED biochemistry

formula C5H5NO2, charge 0, mass 111.0; SMILES O=c1ccc(O)c[nH]1; InChIKey CHGPEDOMXOLANF-UHFFFAOYSA-N

Synonyms: 2(1H)-pyridinone, 5-hydroxy-; 5-hydroxy-2(1H)-pyridinone; pyridine-2,5-diol

KEGG C01059; MetaCyc 2-5-DIHYDROXYPYRIDINE; ChEBI 16364; BiGG dhpyr

Formed in:
- O2 + 2 H+ + 2 6-Hydroxynicotinate => 2 CO2 + 2 2,5-Dihydroxypyridine (rxn00037, EC 1.14.99.-)
- O2 + 2-Pyridone + AH2 <=> H2O + 2,5-Dihydroxypyridine + A (rxn06342, EC 1.14.99.26)
- NADH + O2 + 2 H+ + 6-Hydroxynicotinate => H2O + NAD + CO2 + 2,5-Dihydroxypyridine (rxn12746, EC 1.14.13.114)
- O2 + 6-Hydroxynicotinate + AH2 <=> H2O + CO2 + 2,5-Dihydroxypyridine + A (rxn14006, EC 1.14.99.-)
- H2O + 6-Hydroxy-3-succinoylpyridine <=> 4-Oxobutanoate + 2,5-Dihydroxypyridine (rxn16314, EC 3.7.1.-)
- O2 + 2-Pyridone + Donor-H2 <=> H2O + 2,5-Dihydroxypyridine + Acceptor (rxn17389, EC 1.14.99.26)
- NADH + O2 + 3 H+ + 6-Hydroxy-3-succinoylpyridine => H2O + NAD + 4-Oxobutanoate + 2,5-Dihydroxypyridine (rxn23367, EC 1.14.13.-)
- 2 NADH + O2 + 2 H+ + 6-Hydroxy-3-succinoylpyridine => H2O + 2 NAD + 4-Oxobutanoate + 2,5-Dihydroxypyridine (rxn39954, EC 1.14.13.163)
- O2 + 2 H+ + 2-Pyridone + Donor-H2 <=> H2O + 2,5-Dihydroxypyridine + Sulfur-Acceptors (rxn49111)
- H+ + 3,6-dihydroxypicolinate => CO2 + 2,5-Dihydroxypyridine (rxn58550)
- NADH + O2 + 2 H+ + 5-hydroxypicolinate => H2O + NAD + CO2 + 2,5-Dihydroxypyridine (rxn60206)
Consumed in:
- H2O + O2 + 2,5-Dihydroxypyridine => Formate + 2 H+ + Maleamate (rxn02293)
- O2 + 2,5-Dihydroxypyridine => H+ + N-Formyl maleamic acid (rxn12749, EC 1.13.11.9)